Organism: Escherichia coli K-12 MG1655
EC: 7.4.2.12
Location: Cell inner membrane; Peripheral membrane protein (Potential)
General function: Involved in nucleotide binding
Specific function: Probably part of a binding-protein-dependent transport system yecCS for an amino acid. Probably responsible for energy coupling to the transport system

Metabolites:
Adenosine triphosphate; ADP; D-Alanine; D-Cysteine; D-Glutamic acid; D-Glutamine; D-Phenylalanine; D-Serine; Glycine; Hydrogen ion; L-Alanine; L-Arginine; L-Asparagine; L-Aspartic acid; L-Cysteine; L-Glutamate; L-Glutamine; L-Histidine; L-Isoleucine; L-Leucine; L-Lysine; L-Methionine; L-Phenylalanine; L-Proline; L-Serine; L-Threonine; L-Tryptophan; L-Tyrosine; L-Valine; Phosphate; Selenocysteine; Water

Gene Ontology:
Function: adenyl nucleotide binding; adenyl ribonucleotide binding; ATP binding; ATPase activity; binding; catalytic activity; hydrolase activity; hydrolase activity, acting on acid anhydrides; hydrolase activity, acting on acid anhydrides, in phosphorus-containing anhydrides; nucleoside binding; nucleoside-triphosphatase activity; nucleotide binding; purine nucleoside binding; pyrophosphatase activity

References:
PMID 9278503, PMID 7984428, PMID 16738553, PMID 9097040, PMID 3515318

Protein: Uncharacterized amino-acid ABC transporter ATP-binding protein yecC (yecC, b1917, UniProt P37774)